Relations of Homo sapiens BCL7A in Comparative Toxicogenomics Database, through Pathway Commons
Pathway Commons computed the links between genes from records about chemicals. Many just mean that two genes share a chemical or a treatment in the cited papers.

BCL7A has its expression controlled by ESR2 [PMID 20404318]; INS [PMID 28628672]; NOG [PMID 27188386].
BCL7A is affected by (-)-epigallocatechin 3-gallate [PMID 22079256]; 17beta-estradiol [PMID 20404318]; 2,2',4,4'-Tetrabromodiphenyl ether [PMID 32653021]; 2,3,7,8-tetrachlorodibenzodioxine [PMID 20106945, 21632981]; 3-isobutyl-1-methyl-7H-xanthine [PMID 28628672]; Aflatoxin B2 alpha [PMID 30157460]; Arsenic Trioxide [PMID 20458559]; FR900359 [PMID 37730182]; Lactic Acid [PMID 30851411]; Zinc deficiency [PMID 18356318]; all-trans-retinoic acid [PMID 15498508, 33167477]; aristolochic acid A [PMID 33212167]; benzo[a]pyrene [PMID 27901495]; benzo[a]pyrene diol epoxide I [PMID 20382639]; benzo[e]pyrene [PMID 30157460]; bisphenol F [PMID 28628672]; bortezomib [PMID 20977926]; dexamethasone [PMID 28628672]; diazinon [PMID 22964155]; dorsomorphin [PMID 27188386]; doxorubicin [PMID 29803840]; indometacin [PMID 28628672]; irinotecan [PMID 15956246]; methapyrilene [PMID 30157460]; phenylmercury acetate [PMID 26272509, 27188386].
BCL7A is affected by potassium chromate [PMID 22079256]; sunitinib [PMID 31533062]; tamibarotene [PMID 15498508]; valproic acid [PMID 17292431, 23179753, 25979313, 26272509, 27188386, 28001369 and 1 more].